Curated chemical-gene interactions, Comparative Toxicogenomics Database
Organism: Mus musculus

Interactions in context:
- the compound inhibits the reaction [Methamphetamine results in decreased expression of SLC6A3 protein] (PMID 9765353)
- Naltrexone inhibits the reaction [the compound inhibits the reaction [Methamphetamine results in decreased expression of SLC6A3 protein]] (PMID 9765353)

Effects on cell and tissue processes:
- the compound inhibits the reaction [[ferrous sulfate co-treated with Ascorbic Acid] results in increased membrane lipid catabolic process], in Brain (PMID 9765353)

Compound: Enkephalin, Leucine-2-Alanine (MeSH D016308)
